Text mining of the figure suggests these Homo sapiens genes: AR, TP53, GNG2, GNB1

Caption: These cross-talks are difficult to find manually without a graph search because of the large number of connections to/from AR and p53 and because of fragmentation of data across multiple pathway data sources.
Paper: Using Biological Pathway Data with Paxtools. Emek Demir, et al. PLoS Comput Biol. 2013 Sep;9(9):e1003194. PMC3777916, Figure 2
Pathway figure: Using Biological Pathway Data with Paxtools
